A drug group

[Class]
* Antibacterial
* DG01710  beta-Lactam antibiotic
* DG01713  Penicillin skeleton group

This drug group is Clavam.
KEGG drug group DG01487
Also called: Oxapenam

[Members]
* Clavulanic acid
* D07711  Clavulanic acid (INN)
* D02370  Clavulanate potassium (JP18/USP)
